Organism: Burkholderia sp. 383
Source: RegPrecise 3
Regulator type: Transcription factor
Size: 2 genes in 2 operons
Method: comparative genomics reconstruction; positions are relative to the first gene's start codon

Regulated operons:
Operon PF00583
  Site: CGTGGCACCAT-(13)-TCTGGCGCTTC-(2)-ATGGTACCTCG at -68 (score 14.5)
  PF00583 (Bcep18194_B1329): GCN5-related N-acetyltransferase
Operon PF00583
  Site: CGTGGCACCAT-(13)-CATGGGCCTAC-(2)-ATGGGGCCTCG at -125 (score 11.3)
  PF00583 (Bcep18194_B2917): GCN5-related N-acetyltransferase

Regulon: PdxW regulon
Biological process: Pyridoxine/pyridoxal homeostasis
Effector: Pyridoxal-5-phosphate
Regulator family: GntR/MocR
Regulator locus tag: Bcep18194_B1330, Bcep18194_B2202
Regulog: PdxW - Burkholderia
